TPK1 role in NHEJ via phosphorylation of NEJ1
GO-CAM causal activity model. Organism: Saccharomyces cerevisiae S288C.
Gene products: NEJ1, TPK1

Activities:
1. cAMP-dependent protein kinase activity, enabled by TPK1 [direct assay: PMID 34244791]
   input: NEJ1 [PMID 34244791]
   part of: peptidyl-serine phosphorylation (part of double-strand break repair via nonhomologous end joining; input NEJ1) [PMID 34244791]